# GTP:alpha-D-mannose-1-phosphate guanylyltransferase
KEGG reaction R00885

## Equation
GTP + D-Mannose 1-phosphate <=> Diphosphate + GDP-mannose

## Compounds
Diphosphate (C00013, H4P2O7)
GTP (C00044, C10H16N5O14P3)
GDP-mannose (C00096, C16H25N5O16P2)
D-Mannose 1-phosphate (C00636, C6H13O9P)

## Substrate-product pairs
GDP-mannose / D-Mannose 1-phosphate (RC00002)

## Pathways
Fructose and mannose metabolism (map00051)
Amino sugar and nucleotide sugar metabolism (map00520)
Biosynthesis of various nucleotide sugars (map00541)
Metabolic pathways (map01100)
Biosynthesis of secondary metabolites (map01110)
Biosynthesis of cofactors (map01240)
Biosynthesis of nucleotide sugars (map01250)

## Modules
Ascorbate biosynthesis, plants, fructose-6P => ascorbate (M00114)
GDP-Man biosynthesis, Fru-6P => GDP-Man (M01000)
GDP-D-Rha4N biosynthesis, Fru-6P => GDP-D-Rha4N (M01006)
GDP-Man biosynthesis, Man => GDP-Man (M01015)

## Enzymes
mannose-1-phosphate guanylyltransferase (EC 2.7.7.13)

## Orthologs
mannose-1-phosphate guanylyltransferase (GMPP, K00966): human GMPPB, GMPPA; budding yeast PSA1; Arabidopsis AT1G74910, AT2G04650, CYT1, AT3G55590, AT4G30570
mannose-1-phosphate guanylyltransferase (manC, cpsB, K00971): E. coli cpsB
mannose-1-phosphate guanylyltransferase / mannose-6-phosphate isomerase (algA, xanB, K16011)
mannose-1-phosphate guanylyltransferase / phosphomannomutase (K16881)

## Cross-references
RHEA: 15232
